Organism: Ectopseudomonas oleovorans (strain CECT 5344) (Pseudomonas pseudoalcaligenes)

Sub-pathway: biuret from cyanurate
Step 1 of 1: Cyanuric acid amidohydrolase, gene BN5_3198, UniProt W6RJ11, EC 3.5.2.15
  cyanurate + H2O = 1-carboxybiuret + H(+) [RHEA:70363] PMID:28235873
  Regulation: Inhibited by barbituric acid.
  Evidence for the pathway: by sequence model

Pathway: atrazine degradation (xenobiotic degradation) in Ectopseudomonas oleovorans (strain CECT 5344) (Pseudomonas pseudoalcaligenes).
